alpha-L-Fucosyl-(1->2)-D-galactosyl-R (cpd02833) in ModelSEED biochemistry

formula C12H21O10R, charge 0, mass 887.0; SMILES *O[C@@H]1O[C@H](CO)[C@H](O)[C@H](O)[C@H]1O[C@@H]1O[C@@H](C)[C@@H](O)[C@@H](O)[C@@H]1O

Synonyms: 2-O-(6-deoxy-alpha-L-galactopyranosyl)-beta-D-galactopyranosyl; Glycolipid alpha-L-fucosyl-1,2-beta-D-galactose; Glycoprotein alpha-L-fucosyl-(1,2)-D-galactose; H-antigen; a 2-O-(6-deoxy-alpha-L-galactopyranosyl)-beta-D-galactopyranosyl; a glycoprotein-alpha-L-fucosyl-(1,2)-beta-D-galactose; alpha-L-Fuc-(1->2)-beta-D-Gal-OR; alpha-L-Fucosyl-1,2-beta-D-galactoside

KEGG C04648; MetaCyc H-antigen; ChEBI 140327

Formed in:
- GDP-L-fucose + beta-D-Galactosyl-R <=> GDP + H+ + alpha-L-Fucosyl-(1->2)-D-galactosyl-R (rxn11591)
- beta-D-Galactosyl-R + GUANOSINE_DIPHOSPHATE_FUCOSE <=> GDP + H+ + alpha-L-Fucosyl-(1->2)-D-galactosyl-R (rxn38108, EC 2.4.1.69)
- H2O + N-Acetyl-alpha-D-galactosaminyl-(1,3)-[alpha-L-fucosyl-(1,2)]-D- galactoside <=> alpha-L-Fucosyl-(1->2)-D-galactosyl-R + N-acetyl-D-galactosamine (rxn48953)
- H2O + an alpha-D-galactosaminyl-(1->3)-[alpha-L-fucosyl-(1->2)]-beta-D-galactosyl derivative <=> D-Chondrosamine + alpha-L-Fucosyl-(1->2)-D-galactosyl-R (rxn55082)
- H2O + N-Acetyl-alpha-D-galactosaminyl-(1,3)-[alpha-L-fucosyl-(1,2)]-D- galactoside <=> N-Acetyl-D-chondrosamine + alpha-L-Fucosyl-(1->2)-D-galactosyl-R (rxn59617)
- H2O + Galactosyl-fucosyl-galactosyl-R <=> Galactose + alpha-L-Fucosyl-(1->2)-D-galactosyl-R (rxn60366)
Consumed in:
- UDP-N-acetyl-D-galactosamine + alpha-L-Fucosyl-(1->2)-D-galactosyl-R <=> UDP + H+ + N-Acetyl-alpha-D-galactosaminyl-(1,3)-[alpha-L-fucosyl-(1,2)]-D- galactoside (rxn03059, EC 2.4.1.40)
- UDP-galactose + alpha-L-Fucosyl-(1->2)-D-galactosyl-R <=> UDP + H+ + alpha-D-galactosyl-(1,3)-[alpha-L-fucosyl-(1,2)]-D-galactoside (rxn06722, EC 2.4.1.37)
- alpha-L-Fucosyl-(1->2)-D-galactosyl-R + UDP-D-galactopyranose <=> UDP + H+ + Galactosyl-fucosyl-galactosyl-R (rxn42207, EC 2.4.1.37)
- alpha-L-Fucosyl-(1->2)-D-galactosyl-R + UDP-GalNAc <=> UDP + H+ + N-Acetyl-alpha-D-galactosaminyl-(1,3)-[alpha-L-fucosyl-(1,2)]-D- galactoside (rxn43995, EC 2.4.1.40)
- alpha-L-Fucosyl-(1->2)-D-galactosyl-R + UDP-D-galactopyranose <=> UDP + H+ + alpha-D-galactosyl-(1,3)-[alpha-L-fucosyl-(1,2)]-D-galactoside (rxn48901)